Pathway figure: RNAseq genes associated with NRF2-mediated oxidative stress response via IPA®
Paper: Evaluation of Microglia/Macrophage Cells from Rat Striatum and Prefrontal Cortex Reveals Differential Expression of Inflammatory-Related mRNA after Methamphetamine. Joanne S. Kays, et al. Brain Sci. 2019 Dec;9(12):340. PMC6955783, F5
Text mining of the figure suggests these Homo sapiens genes: FRK, MAF, BACH1, FOS, PRDX1, FTL, FTH1, STIP1, CCT7, CLPP, GCLC, ERP29, JUN, PMF1

Caption: RNAseq genes associated with NRF2-mediated oxidative stress response via IPA®. Toxic doses of METH can produce oxidative stress in the rodent brain. In the rat striatum 2 h post METH, IPA® showed that the upregulation of a number of genes associated with oxidative stress are under the control of NRF2, which is itself upregulated by METH. Among the upstream mediators which can initiate this pathway are drugs, cytokines prostaglandins, and bacterial infections. RNAseq data showed that Il1a, Il1b, and the enzymes which can enhance synthesis of PGE2 are also upregulated by METH and could contribute to initiating the NRF2-mediated oxidative stress response. Red symbols = upregulated genes. Green symbols = downregulated genes. Gene expression data can be found in .
